Organism: Homo sapiens

Regulation collected from pathway and interaction resources:
- AR (Androgen receptor) regulates transcription of [this gene product] [HTRIdb; PMID 20610535]
- FOXP3 (Forkhead box protein P3) regulates transcription of [this gene product] [HTRIdb; PMID 20554955]
- TP73 (Tumor protein p73) regulates transcription of [this gene product] [HTRIdb; PMID 21245298]
- Binding partners, no direction known: ATF7IP [HPRD, SPIKE; PMID 15231748]

Intercellular roles and location: cell surface, intracellular, plasma membrane transmembrane, transmembrane, transmembrane predicted

Target: SUSD1
Identifier: Q6UWL2
Protein name: Sushi domain-containing protein 1